Glutathione biosynthesis in Edwardsiella ictaluri (strain 93-146)

Class: Sulfur metabolism

Sub-pathway: glutathione from L-cysteine and L-glutamate
Step 1 of 2: Glutamate--cysteine ligase, gene gshA (NT01EI_3229), UniProt C5BGG7, EC 6.3.2.2
  L-cysteine + L-glutamate + ATP = gamma-L-glutamyl-L-cysteine + ADP + phosphate + H(+) [RHEA:13285]
  Evidence for the pathway: by sequence model
